Escherichia coli str. B substr. BL21(DE3) (BioModels MODEL2408040002): Reactions with no subsystem (part 5 of 6)
Organism: Escherichia coli
865 reactions and 504 genes.

589. GDP-4-dehydro-6-deoxy-D-mannose epimerase, EC 5
   GDP-4-dehydro-6-deoxy-D-mannose -> GDP-4-oxo-L-fucose  (cytosol)
   Genes: fcl

590. GDP-4-oxo-L-fucose reductase, EC 1.1.1.271
   GDP-4-oxo-L-fucose + H+ + NADPH -> GDP-L-fucose + NADP+  (cytosol)
   Genes: fcl

591. Lysophospholipase L2 (2-acylglycerophosphoethanolamine, n-C14:0)
   2-Acyl-sn-glycero-3-phosphoethanolamine (n-C14:0) + H2O -> Sn-Glycero-3-phosphoethanolamine + H+ + Tetradecanoate (n-C14:0)  (cytosol)
   Genes: pldB

592. Lysophospholipase L2 (2-acylglycerophosphoethanolamine, n-C18:0), EC 3.1.1.5
   2-Acyl-sn-glycero-3-phosphoethanolamine (n-C18:0) + H2O -> Sn-Glycero-3-phosphoethanolamine + H+ + Octadecanoate (n-C18:0)  (cytosol)
   Genes: pldB

593. Lysophospholipase L2 (2-acylglycerophosphoglycerol, n-C16:1)
   2-Acyl-sn-glycero-3-phosphoglycerol (n-C16:1) + H2O -> Glycerophosphoglycerol + H+ + Hexadecenoate (n-C16:1)  (cytosol)
   Genes: pldB

594. Lysophospholipase L2 (2-acylglycerophosphoglycerol, n-C18:1)
   2-Acyl-sn-glycero-3-phosphoglycerol (n-C18:1) + H2O -> Glycerophosphoglycerol + H+ + Octadecenoate (n-C18:1)  (cytosol)
   Genes: pldB

595. Quinol monooxygenase (Ubiquinol-8)
   2 O2 + Ubiquinol-8 -> 2 H+ + 2 Superoxide anion + Ubiquinone-8  (cytosol)
   Genes: ygiN

596. Lysophospholipase L2 (2-acylglycerophosphoethanolamine, n-C14:1)
   2-Acyl-sn-glycero-3-phosphoethanolamine (n-C14:1) + H2O -> Sn-Glycero-3-phosphoethanolamine + H+ + Tetradecenoate (n-C14:1)  (cytosol)
   Genes: pldB

597. Lysophospholipase L2 (2-acylglycerophosphoethanolamine, n-C16:1)
   2-Acyl-sn-glycero-3-phosphoethanolamine (n-C16:1) + H2O -> Sn-Glycero-3-phosphoethanolamine + H+ + Hexadecenoate (n-C16:1)  (cytosol)
   Genes: pldB

598. Lysophospholipase L2 (2-acylglycerophosphoethanolamine, n-C18:1)
   2-Acyl-sn-glycero-3-phosphoethanolamine (n-C18:1) + H2O -> Sn-Glycero-3-phosphoethanolamine + H+ + Octadecenoate (n-C18:1)  (cytosol)
   Genes: pldB

599. Lysophospholipase L2 (2-acylglycerophosphoglycerol, n-C18:0)
   2-Acyl-sn-glycero-3-phosphoglycerol (n-C18:0) + H2O -> Glycerophosphoglycerol + H+ + Octadecanoate (n-C18:0)  (cytosol)
   Genes: pldB

600. Lysophospholipase L2 (2-acylglycerophosphoglycerol, n-C14:1)
   2-Acyl-sn-glycero-3-phosphoglycerol (n-C14:1) + H2O -> Glycerophosphoglycerol + H+ + Tetradecenoate (n-C14:1)  (cytosol)
   Genes: pldB

601. Phospholipase A1 (phosphatidylethanolamine, n-C14:0) (periplasm)
   H2O + Phosphatidylethanolamine (ditetradecanoyl, n-C14:0) -> 2-Acyl-sn-glycero-3-phosphoethanolamine (n-C14:0) + H+ + Tetradecanoate (n-C14:0)  (periplasm)
   Genes: pldA

602. Phospholipase A1 (phosphatidylethanolamine, n-C16:0) (periplasm), EC 3.1.1.32
   H2O + Phosphatidylethanolamine (dihexadecanoyl, n-C16:0) -> 2-Acyl-sn-glycero-3-phosphoethanolamine (n-C16:0) + H+ + Hexadecanoate (n-C16:0)  (periplasm)
   Genes: pldA

603. Phospholipase A1 (phosphatidylethanolamine, n-C16:1) (periplasm)
   H2O + Phosphatidylethanolamine (dihexadec-9enoyl, n-C16:1) -> 2-Acyl-sn-glycero-3-phosphoethanolamine (n-C16:1) + H+ + Hexadecenoate (n-C16:1)  (periplasm)
   Genes: pldA

604. Glucose-1-phosphatase, EC 3.1.3.10
   D-Glucose 1-phosphate + H2O -> D-Glucose + Phosphate  (periplasm)
   Genes: agp or phoA

605. Trans-2-decenoyl-ACP isomerase
   Trans-Dec-2-enoyl-[acyl-carrier protein] <-> Cis-dec-3-enoyl-[acyl-carrier protein] (n-C10:1)  (cytosol)
   Genes: fabA

606. 3-oxoacyl-[acyl-carrier-protein] synthase (n-C12:1), EC 2.3.1.41
   Cis-dec-3-enoyl-[acyl-carrier protein] (n-C10:1) + H+ + Malonyl-[acyl-carrier protein] -> 3-oxo-cis-dodec-5-enoyl-[acyl-carrier protein] + Acyl carrier protein + CO2  (cytosol)
   Genes: fabB

607. 3-oxoacyl-[acyl-carrier-protein] reductase (n-C12:1), EC 1.1.1.100
   3-oxo-cis-dodec-5-enoyl-[acyl-carrier protein] + H+ + NADPH -> (R)-3-hydroxy-cis-dodec-5-enoyl-[acyl-carrier protein] + NADP+  (cytosol)
   Genes: fabG

608. 3-hydroxyacyl-[acyl-carrier-protein] dehydratase (n-C12:1), EC 4.2.1.61
   (R)-3-hydroxy-cis-dodec-5-enoyl-[acyl-carrier protein] -> H2O + Trans-3-cis-5-dodecenoyl-[acyl-carrier protein]  (cytosol)
   Genes: fabA or fabZ

609. Enoyl-[acyl-carrier-protein] reductase (NADPH) (n-C12:1), EC 1.3.1.10
   H+ + NADPH + Trans-3-cis-5-dodecenoyl-[acyl-carrier protein] -> Cis-dodec-5-enoyl-[acyl-carrier protein] (n-C12:1) + NADP+  (cytosol)
   Genes: fabI

610. 3-oxoacyl-[acyl-carrier-protein] synthase (n-C14:1), EC 2.3.1.41
   Cis-dodec-5-enoyl-[acyl-carrier protein] (n-C12:1) + H+ + Malonyl-[acyl-carrier protein] -> 3-oxo-cis-myristol-7-eoyl-[acyl-carrier protein] + Acyl carrier protein + CO2  (cytosol)
   Genes: fabB

611. 3-oxoacyl-[acyl-carrier-protein] reductase (n-C14:1), EC 1.1.1.100
   3-oxo-cis-myristol-7-eoyl-[acyl-carrier protein] + H+ + NADPH -> (R)-3-hydroxy-cis-myristol-7-eoyl-[acyl-carrier protein] + NADP+  (cytosol)
   Genes: fabG

612. 3-hydroxyacyl-[acyl-carrier-protein] dehydratase (n-C14:1), EC 4.2.1.61
   (R)-3-hydroxy-cis-myristol-7-eoyl-[acyl-carrier protein] -> H2O + Trans-3-cis-7-myristoleoyl-[acyl-carrier protein]  (cytosol)
   Genes: fabA or fabZ

613. Enoyl-[acyl-carrier-protein] reductase (NADPH) (n-C14:1), EC 1.3.1.10
   H+ + NADPH + Trans-3-cis-7-myristoleoyl-[acyl-carrier protein] -> NADP+ + Cis-tetradec-7-enoyl-[acyl-carrier protein] (n-C14:1)  (cytosol)
   Genes: fabI

614. Enoyl-[acyl-carrier-protein] reductase (NADH) (n-C14:1), EC 1.3.1.9
   H+ + NADH + Trans-3-cis-7-myristoleoyl-[acyl-carrier protein] -> NAD+ + Cis-tetradec-7-enoyl-[acyl-carrier protein] (n-C14:1)  (cytosol)
   Genes: fabI

615. Enoyl-[acyl-carrier-protein] reductase (NADH) (n-C12:1), EC 1.3.1.9
   H+ + NADH + Trans-3-cis-5-dodecenoyl-[acyl-carrier protein] -> Cis-dodec-5-enoyl-[acyl-carrier protein] (n-C12:1) + NAD+  (cytosol)
   Genes: fabI

616. Fatty-acid-CoA thioesterase (decanoate), EC 3.1.2.2
   Decanoyl-CoA (n-C10:0CoA) + H2O -> CoA + Decanoate (n-C10:0) + H+  (cytosol)
   Genes: tesB

617. Fatty-acid-CoA thioesterase (octanoate)
   H2O + Octanoyl-CoA (n-C8:0CoA) -> CoA + H+ + Octanoate (n-C8:0)  (cytosol)
   Genes: tesB

618. Phospholipase A1 (phosphatidylethanolamine, n-C12:0) (periplasm)
   H2O + Phosphatidylethanolamine (didodecanoyl, n-C12:0) -> 2-Acyl-sn-glycero-3-phosphoethanolamine (n-C12:0) + Dodecanoate (n-C12:0) + H+  (periplasm)
   Genes: pldA

619. Fatty-acid-CoA thioesterase (tetradecenoate)
   H2O + Tetradecenoyl-CoA (n-C14:1CoA) -> CoA + H+ + Tetradecenoate (n-C14:1)  (cytosol)
   Genes: tesB

620. Fatty-acid-CoA thioesterase (hexadecenoate)
   H2O + Hexadecenoyl-CoA (n-C16:1CoA) -> CoA + H+ + Hexadecenoate (n-C16:1)  (cytosol)
   Genes: tesB

621. D-alanine-D-alanine dipeptidase, EC 3.4.13.22
   D-Alanyl-D-alanine + H2O -> 2 D-Alanine  (cytosol)
   Genes: ddpX

622. Phospholipase A1 (phosphatidylethanolamine, n-C18:1) (periplasm)
   H2O + Phosphatidylethanolamine (dioctadec-11-enoyl, n-C18:1) -> 2-Acyl-sn-glycero-3-phosphoethanolamine (n-C18:1) + H+ + Octadecenoate (n-C18:1)  (periplasm)
   Genes: pldA

623. Aminopeptidase (pro-gly)
   H2O + L-Prolinylglycine -> Glycine + L-Proline  (cytosol)
   Genes: pepA or pepB or pepN or pepD

624. Proline dehydrogenase (q8)
   L-Proline + Ubiquinone-8 -> 1-Pyrroline-5-carboxylate + H+ + Ubiquinol-8  (cytosol)
   Genes: putA

625. Apolipoprotein N-acyltransferase (phosphatidylethanolamine, periplasm)
   Applipoprotein + Phosphatidylethanolamine (dihexadecanoyl, n-C16:0) -> 2-Acyl-sn-glycero-3-phosphoethanolamine (n-C16:0) + Lipoprotein  (periplasm)
   Genes: lpp and lnt

626. Phosphatidylglycerol phosphate phosphatase (periplasm, n-C14:0)
   H2O + Phosphatidylglycerophosphate (ditetradecanoyl, n-C14:0) -> Phosphatidylglycerol (ditetradecanoyl, n-C14:0) + Phosphate  (periplasm)
   Genes: pgpA or pgpB

627. Phosphatidylglycerol phosphate phosphatase (periplasm, n-C14:1)
   H2O + Phosphatidylglycerophosphate (ditetradec-7-enoyl, n-C14:1) -> Phosphatidylglycerol (ditetradec-7-enoyl, n-C14:1) + Phosphate  (periplasm)
   Genes: pgpA or pgpB

628. Phosphatidylglycerol phosphate phosphatase (periplasm, n-C16:0), EC 3.1.3.27
   H2O + Phosphatidylglycerophosphate (dihexadecanoyl, n-C16:0) -> Phosphatidylglycerol (dihexadecanoyl, n-C16:0) + Phosphate  (periplasm)
   Genes: pgpA or pgpB

629. Phosphatidylglycerol phosphate phosphatase (periplasm, n-C18:0), EC 3.1.3.27
   H2O + Phosphatidylglycerophosphate (dioctadecanoyl, n-C18:0) -> Phosphatidylglycerol (dioctadecanoyl, n-C18:0) + Phosphate  (periplasm)
   Genes: pgpA or pgpB

630. Phospholipase A1 (phosphatidylethanolamine, n-C18:0) (periplasm), EC 3.1.1.32
   H2O + Phosphatidylethanolamine (dioctadecanoyl, n-C18:0) -> 2-Acyl-sn-glycero-3-phosphoethanolamine (n-C18:0) + H+ + Octadecanoate (n-C18:0)  (periplasm)
   Genes: pldA

631. Triphosphoribosyl-dephospho-CoA synthase, EC 2.4.2.52
   ATP + Dephospho-CoA -> 2'-(5''-triphosphoribosyl)-3'-dephospho-CoA + Adenine  (cytosol)
   Genes: citG

632. Glycerophosphodiester phosphodiesterase (Glycerophosphoserine), EC 3.1.4.46
   Glycerophosphoserine + H2O -> Glycerol 3-phosphate + H+ + L-Serine  (cytosol)
   Genes: ugpQ

633. 2 deoxyglucose 6 phosphatase, EC 3.1.3.68
   2 Deoxy D glucose 6 phosphate + H2O -> 2 Deoxy D glucose + Phosphate  (cytosol)
   Genes: hxpA or yigL or hxpB or cof

634. Murein crosslinking transpeptidase 1A:(A2pm->D-ala) (periplasm)
   Two linked disacharide pentapeptide murein units (uncrosslinked, middle of chain) -> D-Alanine + Two disacharide linked murein units, pentapeptide crosslinked tetrapeptide (A2pm->D-ala) (middle of chain)  (periplasm)
   Genes: (ftsI and mrdA and mrcA) or (ftsI and mrdA and mrcB)

635. Murein D,D-carboxypeptidase (murein5px4p) (periplasm), EC 3.4.16.4
   H2O + Two disacharide linked murein units, pentapeptide crosslinked tetrapeptide (A2pm->D-ala) (middle of chain) -> D-Alanine + Two disacharide linked murein units, tetrapeptide corsslinked tetrapeptide (A2pm->D-ala) (middle of chain)  (periplasm)
   Genes: ampH or dacC or dacA or dacB or dacD or yfeW

636. Murein D,D-endopeptidase (murein4px4p) (periplasm)
   H2O + Two disacharide linked murein units, tetrapeptide corsslinked tetrapeptide (A2pm->D-ala) (middle of chain) -> Two linked disacharide tetrapeptide murein units (uncrosslinked, middle of chain)  (periplasm)
   Genes: mepS or mepH or mepA or dacB or pbpG or mepM or ampH

637. Murein lytic transglycosylase (murein4p4p) (periplasm)
   Two linked disacharide tetrapeptide murein units (uncrosslinked, middle of chain) -> 2 N-Acetyl-D-glucosamine(anhydrous)N-Acetylmuramyl-tetrapeptide  (periplasm)
   Genes: mltD or emtA or mltA or mltC or slt or mltB or mltG

638. N-Acetyl-D-glucosamine(anhydrous)N-Acetylmuramyl-tetrapeptide amidase (periplasm)
   N-Acetyl-D-glucosamine(anhydrous)N-Acetylmuramyl-tetrapeptide + H2O -> L-alanine-D-glutamate-meso-2,6-diaminoheptanedioate-D-alanine + N-Acetyl-D-glucosamine(anhydrous)N-Acetylmuramic acid  (periplasm)
   Genes: amiA or amiC or amiB or amiD

639. Tetrapeptide L,D-carboxypeptidase (periplasm)
   L-alanine-D-glutamate-meso-2,6-diaminoheptanedioate-D-alanine + H2O -> L-alanine-D-glutamate-meso-2,6-diaminoheptanedioate + D-Alanine  (periplasm)
   Genes: mepS

640. N-Acetyl-D-glucosamine(anhydrous)N-Acetylmuramyl-tetrapeptide L,D-carboxypeptidase (periplasmic)
   N-Acetyl-D-glucosamine(anhydrous)N-Acetylmuramyl-tetrapeptide + H2O -> D-Alanine + N-Acetyl-D-glucosamine(anhydrous)N-Acetylmuramyl-tripeptide  (periplasm)
   Genes: mepS

641. N-Acetyl-D-glucosamine(anhydrous)N-Acetylmuramyl-tripeptide amidase (periplasm)
   N-Acetyl-D-glucosamine(anhydrous)N-Acetylmuramyl-tripeptide + H2O -> L-alanine-D-glutamate-meso-2,6-diaminoheptanedioate + N-Acetyl-D-glucosamine(anhydrous)N-Acetylmuramic acid  (periplasm)
   Genes: amiC or amiB or amiA or amiD

642. Murein L,D-carboxypeptidase (murein4p4p) (periplasm), EC 3.4.17.13
   H2O + Two linked disacharide tetrapeptide murein units (uncrosslinked, middle of chain) -> D-Alanine + Two linked disacharide tetrapeptide and tripeptide murein units (uncrosslinked, middle of chain)  (periplasm)
   Genes: ldtE or ldtA or ldtD or ldtC or ldtB

643. Murein L,D-carboxypeptidase (murein4p3p) (periplasm), EC 3.4.17.13
   H2O + Two linked disacharide tetrapeptide and tripeptide murein units (uncrosslinked, middle of chain) -> D-Alanine + Two linked disacharide tripeptide murein units (uncrosslinked, middle of chain)  (periplasm)
   Genes: ldtE or ldtB or ldtC or ldtA or ldtD

644. Murein lytic transglycosylase (murein3p3p) (periplasm)
   Two linked disacharide tripeptide murein units (uncrosslinked, middle of chain) -> 2 N-Acetyl-D-glucosamine(anhydrous)N-Acetylmuramyl-tripeptide  (periplasm)
   Genes: mltD or mltC or mltB or slt or mltA or emtA or mltG

645. Murein lytic transglycosylase (murein4p3p) (periplasm)
   Two linked disacharide tetrapeptide and tripeptide murein units (uncrosslinked, middle of chain) -> N-Acetyl-D-glucosamine(anhydrous)N-Acetylmuramyl-tripeptide + N-Acetyl-D-glucosamine(anhydrous)N-Acetylmuramyl-tetrapeptide  (periplasm)
   Genes: mltD or emtA or mltA or mltC or slt or mltB or mltG

646. Murein L,D-carboxypeptidase (murein5px4p) (periplasm), EC 3.4.17.13
   H2O + Two disacharide linked murein units, pentapeptide crosslinked tetrapeptide (A2pm->D-ala) (middle of chain) -> D-Alanyl-D-alanine + Two disacharide linked murein units, tripeptide crosslinked tetrapeptide (A2pm->D-ala) (middle of chain)  (periplasm)
   Genes: ldtE or ldtA or ldtD or ldtC or ldtB

647. Murein D,D-endopeptidase (murein3px4p) (periplasm)
   H2O + Two disacharide linked murein units, tripeptide crosslinked tetrapeptide (A2pm->D-ala) (middle of chain) -> Two linked disacharide tetrapeptide and tripeptide murein units (uncrosslinked, middle of chain)  (periplasm)
   Genes: mepS or mepH or mepA or dacB or pbpG or mepM or ampH

648. Murein D,D-endopeptidase (murein5px4p) (periplasm)
   H2O + Two disacharide linked murein units, pentapeptide crosslinked tetrapeptide (A2pm->D-ala) (middle of chain) -> Two linked disacharide pentapeptide and tetrapeptide murein units (uncrosslinked, middle of chain)  (periplasm)
   Genes: mepH or mepS or mepA or dacB or pbpG or ampH or mepM

649. Murein D,D-carboxypeptidase (murein5p4p) (periplasm), EC 3.4.16.4
   H2O + Two linked disacharide pentapeptide and tetrapeptide murein units (uncrosslinked, middle of chain) -> D-Alanine + Two linked disacharide tetrapeptide murein units (uncrosslinked, middle of chain)  (periplasm)
   Genes: yfeW or dacC or dacA or dacB or dacD or ampH

650. Murein crosslinking transpeptidase 1A:(A2pm->D-ala) (periplasm)
   Three linked disacharide pentapeptide murein units (uncrosslinked, middle of chain) -> 2 D-Alanine + Three disacharide linked murein units (pentapeptide crosslinked tetrapeptide (A2pm->D-ala) tetrapeptide corsslinked tetrapeptide (A2pm->D-ala)) (middle of chain)  (periplasm)
   Genes: (ftsI and mrdA and mrcA) or (ftsI and mrdA and mrcB)

651. Murein D,D-carboxypeptidase (murein5px4px4p) (periplasm), EC 3.4.16.4
   H2O + Three disacharide linked murein units (pentapeptide crosslinked tetrapeptide (A2pm->D-ala) tetrapeptide corsslinked tetrapeptide (A2pm->D-ala)) (middle of chain) -> D-Alanine + Three disacharide linked murein units (tetrapeptide crosslinked tetrapeptide (A2pm->D-ala) & tetrapeptide corsslinked tetrapeptide (A2pm->D-ala)) (middle of chain)  (periplasm)
   Genes: yfeW or dacC or dacA or dacB or dacD or ampH

652. Murein D,D-endopeptidase (murein4px4px4p) (periplasm)
   H2O + Three disacharide linked murein units (tetrapeptide crosslinked tetrapeptide (A2pm->D-ala) & tetrapeptide corsslinked tetrapeptide (A2pm->D-ala)) (middle of chain) -> Three disacharide linked murein units (tetrapeptide crosslinked tetrapeptide (A2pm->D-ala), one uncrosslinked tetrapaptide) (middle of chain)  (periplasm)
   Genes: mepH or ampH or mepA or dacB or pbpG or mepS or mepM

653. Murein lytic transglycosylase (murein4px4p4p) (periplasm)
   Three disacharide linked murein units (tetrapeptide crosslinked tetrapeptide (A2pm->D-ala), one uncrosslinked tetrapaptide) (middle of chain) -> N-Acetyl-D-glucosamine(anhydrous)N-Acetylmuramyl-tetrapeptide + Two disacharide linked murein units, tetrapeptide corsslinked tetrapeptide (A2pm->D-ala) (middle of chain)  (periplasm)
   Genes: mltD or mltC or mltB or slt or mltA or emtA or mltG

654. Murein crosslinking transpeptidase 1B:(A2pm->A2pm) (periplasm)
   Two linked disacharide pentapeptide murein units (uncrosslinked, middle of chain) -> D-Alanyl-D-alanine + Two disacharide linked murein units, pentapeptide corsslinked tripeptide (A2pm->A2pm) (middle of chain)  (periplasm)
   Genes: ldtE or ldtD

655. Murein L,D-carboxypeptidase (murein5px3p) (periplasm), EC 3.4.17.13
   H2O + Two disacharide linked murein units, pentapeptide corsslinked tripeptide (A2pm->A2pm) (middle of chain) -> D-Alanyl-D-alanine + Two disacharide linked murein units, tripeptide crosslinked tripeptide (A2pm->A2pm) (middle of chain)  (periplasm)
   Genes: ldtE or ldtA or ldtD or ldtC or ldtB

656. Murein L,D-endopeptidase (murein3px3p) (periplasm)
   H2O + Two disacharide linked murein units, tripeptide crosslinked tripeptide (A2pm->A2pm) (middle of chain) -> Two linked disacharide tripeptide murein units (uncrosslinked, middle of chain)  (periplasm)
   Genes: mepA

657. Murein L,D-endopeptidase (murein5px3p) (periplasm)
   H2O + Two disacharide linked murein units, pentapeptide corsslinked tripeptide (A2pm->A2pm) (middle of chain) -> Two linked disacharide pentapeptide and tripeptide murein units (uncrosslinked, middle of chain)  (periplasm)
   Genes: mepA

658. Murein D,D-carboxypeptidase (murein5p3p) (periplasm), EC 3.4.16.4
   H2O + Two linked disacharide pentapeptide and tripeptide murein units (uncrosslinked, middle of chain) -> D-Alanine + Two linked disacharide tetrapeptide and tripeptide murein units (uncrosslinked, middle of chain)  (periplasm)
   Genes: yfeW or dacC or dacA or dacB or dacD or ampH

659. DsbC:glutathione thiotransferase
   Protein disulfide isomerase II (oxidized) + 2 Reduced glutathione -> Protein disulfide isomerase II (reduced) + Oxidized glutathione  (periplasm)
   Genes: dsbC

660. DsbG:glutathione thiotransferase
   Periplasmic disulfide isomerase/thiol-disulphide oxidase (oxidized) + 2 Reduced glutathione -> Periplasmic disulfide isomerase/thiol-disulphide oxidase (reduced) + Oxidized glutathione  (periplasm)
   Genes: dsbG

661. Hydrogen peroxide reductase (thioredoxin), EC 1.11.1.16
   Hydrogen peroxide + Reduced thioredoxin -> 2 H2O + Oxidized thioredoxin  (cytosol)
   Genes: btuE or (trxA and bcp) or (trxC and bcp)

662. Lysophospholipase L2 (2-acylglycerophosphotidate, n-C14:1), EC 3.1.1.5
   2-tetradec-7-enoyl-sn-glycerol 3-phosphate + H2O -> Glycerol 3-phosphate + 2 H+ + Tetradecenoate (n-C14:1)  (cytosol)
   Genes: pldB

663. Fatty-acid-CoA thioesterase (dodecanoate), EC 3.1.2.2
   Dodecanoyl-CoA (n-C12:0CoA) + H2O -> CoA + Dodecanoate (n-C12:0) + H+  (cytosol)
   Genes: tesB

664. Enoyl-[acyl-carrier-protein] reductase (NADH) (n-C18:0), EC 1.3.1.9
   H+ + NADH + Trans-octadec-2-enoyl-[acyl-carrier protein] -> NAD+ + Octadecanoyl-ACP (n-C18:0ACP)  (cytosol)
   Genes: fabI

665. Enoyl-[acyl-carrier-protein] reductase (NADPH) (n-C18:0), EC 1.3.1.10
   H+ + NADPH + Trans-octadec-2-enoyl-[acyl-carrier protein] -> NADP+ + Octadecanoyl-ACP (n-C18:0ACP)  (cytosol)
   Genes: fabI

666. Cuprous Oxidase (Cu+1), EC 1.16.3.-
   4 Cu+ + 4 H+ + O2 -> 4 Copper + 2 H2O  (periplasm)
   Genes: cueO

667. Phospholipase A2 (phosphatidylethanolamine, n-C14:0) (periplasm)
   H2O + Phosphatidylethanolamine (ditetradecanoyl, n-C14:0) -> 1-Acyl-sn-glycero-3-phosphoethanolamine (n-C14:0) + H+ + Tetradecanoate (n-C14:0)  (periplasm)
   Genes: pldA

668. Lysophospholipase L1 (2-acylglycerophosphoethanolamine, n-C14:0) (periplasm)
   1-Acyl-sn-glycero-3-phosphoethanolamine (n-C14:0) + H2O -> Sn-Glycero-3-phosphoethanolamine + H+ + Tetradecanoate (n-C14:0)  (periplasm)
   Genes: tesA

669. Phospholipase A2 (phosphatidylethanolamine, n-C16:0) (periplasm)
   H2O + Phosphatidylethanolamine (dihexadecanoyl, n-C16:0) -> 1-Acyl-sn-glycero-3-phosphoethanolamine (n-C16:0) + H+ + Hexadecanoate (n-C16:0)  (periplasm)
   Genes: pldA

670. Lysophospholipase L1 (2-acylglycerophosphoethanolamine, n-C16:0) (periplasm)
   1-Acyl-sn-glycero-3-phosphoethanolamine (n-C16:0) + H2O -> Sn-Glycero-3-phosphoethanolamine + H+ + Hexadecanoate (n-C16:0)  (periplasm)
   Genes: tesA

671. Aconitate isomerase (spontaneous), EC 5.3.3.7
   Trans-Aconitate <-> Cis-Aconitate  (cytosol)
   Genes: none (spontaneous)

672. Phospholipase A2 (phosphatidylethanolamine, n-C14:1) (periplasm)
   H2O + Phosphatidylethanolamine (ditetradec-7-enoyl, n-C14:1) -> 1-Acyl-sn-glycero-3-phosphoethanolamine (n-C14:1) + H+ + Tetradecenoate (n-C14:1)  (periplasm)
   Genes: pldA

673. Lysophospholipase L1 (2-acylglycerophosphoethanolamine, n-C14:1) (periplasm)
   1-Acyl-sn-glycero-3-phosphoethanolamine (n-C14:1) + H2O -> Sn-Glycero-3-phosphoethanolamine + H+ + Tetradecenoate (n-C14:1)  (periplasm)
   Genes: tesA

674. Phospholipase A2 (phosphatidylethanolamine, n-C18:1) (periplasm)
   H2O + Phosphatidylethanolamine (dioctadec-11-enoyl, n-C18:1) -> 1-Acyl-sn-glycero-3-phosphoethanolamine (n-C18:1) + H+ + Octadecenoate (n-C18:1)  (periplasm)
   Genes: pldA

675. Lysophospholipase L1 (2-acylglycerophosphoethanolamine, n-C18:1) (periplasm)
   1-Acyl-sn-glycero-3-phosphoethanolamine (n-C18:1) + H2O -> Sn-Glycero-3-phosphoethanolamine + H+ + Octadecenoate (n-C18:1)  (periplasm)
   Genes: tesA

676. Enoyl-[acyl-carrier-protein] reductase (NADPH) (n-C8:0), EC 2.3.1.86
   H+ + NADPH + Trans-Oct-2-enoyl-[acyl-carrier protein] -> NADP+ + Octanoyl-ACP (n-C8:0ACP)  (cytosol)
   Genes: fabI

677. Enoyl-[acyl-carrier-protein] reductase (NADPH) (n-C12:0), EC 2.3.1.86
   H+ + NADPH + Trans-Dodec-2-enoyl-[acyl-carrier protein] -> Dodecanoyl-ACP (n-C12:0ACP) + NADP+  (cytosol)
   Genes: fabI

678. Murein D,D-carboxypeptidase (murein5p5p) (periplasm), EC 3.4.16.4
   H2O + Two linked disacharide pentapeptide murein units (uncrosslinked, middle of chain) -> D-Alanine + Two linked disacharide pentapeptide and tetrapeptide murein units (uncrosslinked, middle of chain)  (periplasm)
   Genes: yfeW or dacC or dacA or dacB or dacD or ampH

679. Enoyl-[acyl-carrier-protein] reductase (NADH) (n-C14:0), EC 2.3.1.-
   H+ + NADH + Trans-Tetradec-2-enoyl-[acyl-carrier protein] -> Myristoyl-ACP (n-C14:0ACP) + NAD+  (cytosol)
   Genes: fabI

680. Enoyl-[acyl-carrier-protein] reductase (NADPH) (n-C16:0), EC 1.3.1.10
   H+ + NADPH + Trans-Hexadec-2-enoyl-[acyl-carrier protein] -> NADP+ + Palmitoyl-ACP (n-C16:0ACP)  (cytosol)
   Genes: fabI

681. Enoyl-[acyl-carrier-protein] reductase (NADPH) (n-C10:0), EC 2.3.1.86
   H+ + NADPH + Trans-Dec-2-enoyl-[acyl-carrier protein] -> Decanoyl-ACP (n-C10:0ACP) + NADP+  (cytosol)
   Genes: fabI

682. Murein L,D-carboxypeptidase (murein5p5p) (periplasm), EC 3.4.17.13
   H2O + Two linked disacharide pentapeptide murein units (uncrosslinked, middle of chain) -> D-Alanyl-D-alanine + Two linked disacharide pentapeptide and tripeptide murein units (uncrosslinked, middle of chain)  (periplasm)
   Genes: ldtD or ldtE or ldtC or ldtB or ldtA

683. Phosphatidylglycerol phosphate phosphatase (periplasm, n-C14:0), EC 3.1.3.27
   H2O + Phosphatidylglycerophosphate (didodecanoyl, n-C12:0) -> Phosphatidylglycerol (didodecanoyl, n-C12:0) + Phosphate  (periplasm)
   Genes: pgpA or pgpB

684. Phosphatidylglycerol phosphate phosphatase (periplasm, n-C18:1), EC 3.1.3.27
   H2O + Phosphatidylglycerophosphate (dioctadec-11-enoyl, n-C18:1) -> Phosphatidylglycerol (dioctadec-11-enoyl, n-C18:1) + Phosphate  (periplasm)
   Genes: pgpA or pgpB

685. Phosphoethanolamine transferase (c-C16:1)
   KDO(2)-lipid (A) + Phosphatidylethanolamine (dihexadec-9enoyl, n-C16:1) -> 1,2-Diacyl-sn-glycerol (dihexadec-9-enoyl, n-C16:1) + Phosphoethanolamine KDO(2)-lipid (A)  (periplasm)
   Genes: eptB

686. Phospholipase A1 (phosphatidylethanolamine, n-C14:1) (periplasm)
   H2O + Phosphatidylethanolamine (ditetradec-7-enoyl, n-C14:1) -> 2-Acyl-sn-glycero-3-phosphoethanolamine (n-C14:1) + H+ + Tetradecenoate (n-C14:1)  (periplasm)
   Genes: pldA

687. Lysophospholipase L2 (2-acylglycerophosphoethanolamine, n-C16:0), EC 3.1.1.5
   2-Acyl-sn-glycero-3-phosphoethanolamine (n-C16:0) + H2O -> Sn-Glycero-3-phosphoethanolamine + H+ + Hexadecanoate (n-C16:0)  (cytosol)
   Genes: pldB

688. Lysophospholipase L2 (2-acylglycerophosphoglycerol, n-C14:0)
   2-Acyl-sn-glycero-3-phosphoglycerol (n-C14:0) + H2O -> Glycerophosphoglycerol + H+ + Tetradecanoate (n-C14:0)  (cytosol)
   Genes: pldB

689. Lysophospholipase L2 (2-acylglycerophosphoglycerol, n-C16:0)
   2-Acyl-sn-glycero-3-phosphoglycerol (n-C16:0) + H2O -> Glycerophosphoglycerol + H+ + Hexadecanoate (n-C16:0)  (cytosol)
   Genes: pldB

690. Lysophospholipase L2 (2-acylglycerophosphoglycerol, n-C12:0)
   2-Acyl-sn-glycero-3-phosphoglycerol (n-C12:0) + H2O -> Dodecanoate (n-C12:0) + Glycerophosphoglycerol + H+  (cytosol)
   Genes: pldB

691. Phosphatidylglycerol phosphate phosphatase (periplasm, n-C16:1), EC 3.1.3.27
   H2O + Phosphatidylglycerophosphate (dihexadec-9-enoyl, n-C16:1) -> Phosphatidylglycerol (dihexadec-9-enoyl, n-C16:1) + Phosphate  (periplasm)
   Genes: pgpA or pgpB

692. DsbD reductase
   Fused thiol:disulfide interchange protein (oxidized) + Reduced thioredoxin -> Fused thiol:disulfide interchange protein (reduced) + Oxidized thioredoxin  (cytosol)
   Genes: (trxC and dsbD) or (trxA and dsbD)

693. Lysophospholipase L2 (2-acylglycerophosphoethanolamine, n-C12:0)
   2-Acyl-sn-glycero-3-phosphoethanolamine (n-C12:0) + H2O -> Dodecanoate (n-C12:0) + Sn-Glycero-3-phosphoethanolamine + H+  (cytosol)
   Genes: pldB

694. Enoyl-[acyl-carrier-protein] reductase (NADH) (n-C10:0), EC 2.3.1.-
   H+ + NADH + Trans-Dec-2-enoyl-[acyl-carrier protein] -> Decanoyl-ACP (n-C10:0ACP) + NAD+  (cytosol)
   Genes: fabI

695. Enoyl-[acyl-carrier-protein] reductase (NADH) (n-C12:0), EC 2.3.1.-
   H+ + NADH + Trans-Dodec-2-enoyl-[acyl-carrier protein] -> Dodecanoyl-ACP (n-C12:0ACP) + NAD+  (cytosol)
   Genes: fabI

696. Enoyl-[acyl-carrier-protein] reductase (NADH) (n-C16:0), EC 1.3.1.9
   H+ + NADH + Trans-Hexadec-2-enoyl-[acyl-carrier protein] -> NAD+ + Palmitoyl-ACP (n-C16:0ACP)  (cytosol)
   Genes: fabI

697. Enoyl-[acyl-carrier-protein] reductase (NADPH) (n-C14:0), EC 2.3.1.86
   H+ + NADPH + Trans-Tetradec-2-enoyl-[acyl-carrier protein] -> Myristoyl-ACP (n-C14:0ACP) + NADP+  (cytosol)
   Genes: fabI

698. 3-oxoacyl-[acyl-carrier-protein] reductase (n-C4:0), EC 1.1.1.100
   Acetoacetyl-ACP + H+ + NADPH <-> (3R)-3-Hydroxyacyl-[acyl-carrier protein] + NADP+  (cytosol)
   Genes: fabG

699. 3-hydroxyacyl-[acyl-carrier-protein] dehydratase (n-C4:0), EC 4.2.1.58
   (3R)-3-Hydroxyacyl-[acyl-carrier protein] -> But-2-enoyl-[acyl-carrier protein] + H2O  (cytosol)
   Genes: fabA or fabZ

700. Enoyl-[acyl-carrier-protein] reductase (NADPH) (n-C4:0), EC 2.3.1.86
   But-2-enoyl-[acyl-carrier protein] + H+ + NADPH -> Butyryl-ACP (n-C4:0ACP) + NADP+  (cytosol)
   Genes: fabI

701. 3-oxoacyl-[acyl-carrier-protein] synthase (n-C6:0), EC 2.3.1.86
   Butyryl-ACP (n-C4:0ACP) + H+ + Malonyl-[acyl-carrier protein] -> 3-Oxohexanoyl-[acyl-carrier protein] + Acyl carrier protein + CO2  (cytosol)
   Genes: fabF or fabB

702. Enoyl-[acyl-carrier-protein] reductase (NADH) (n-C4:0), EC 2.3.1.-
   But-2-enoyl-[acyl-carrier protein] + H+ + NADH -> Butyryl-ACP (n-C4:0ACP) + NAD+  (cytosol)
   Genes: fabI